Organism: Mus musculus
Source: CORUM 5.0

Subunits:
- Dctn1
- Hap1
- Htt

Complex: Dctn1-Hap1-Htt complex